Glycan: Sialyl-6-paragloboside
KEGG glycan G00061
Also called: 6'-LM1; IV6-a-Neu5Ac-nLc4Cer; (Gal)2 (Glc)1 (GlcNAc)1 (Neu5Ac)1 (Cer)1

Properties
* Mass: 980.9 (Cer)
* Composition: (Gal)2 (Glc)1 (GlcNAc)1 (Neu5Ac)1 (Cer)1

Reactions
* CMP-N-acetylneuraminate + Paragloboside <=> CMP + Sialyl-6-paragloboside (R06215, EC 2.4.3.-)

Pathways
* Glycosphingolipid biosynthesis - lacto and neolacto series (map00601)

Classification
* Lipids > SP  Sphingolipids > SP06 Acidic glycosphingolipids > SP0601 Gangliosides

Comment
* Same as: C22484

Cross-references
* CCSD:  763 764 765 766 3694 6319 7514 7583 8607 14447 15285 16229
* 16412 16471 16478 16898 17102 20259 21330 21339 21709 23846
* 23907 25466 25845 26022 26404 27601 29686 29761 29782 33109
* 34868 35955 36190 36845 37237 38066 40688 40733 41130 41877
* 41911 42062 44848 45486 45856 46848 47666 49462
* GlycomeDB: 593
* JCGGDB: JCGG-STR026960
* LipidBank: GSG1124 GSG3010

References
* Holmes EH et al. Synthesis of type 1 and 2 lacto series glycolipid antigens in human colonic adenocarcinoma and derived cell lines is due to activation of a normally unexpressed beta 1----3N-acetylglucosaminyltransferase. J Biol Chem 262:15649-58 (1987) PMID:2960671
